glycolate and glyoxylate degradation I

Source: MetaCyc pathway diagram

Processes:
1. 2 glyoxylate + H+ => tartronate semialdehyde + CO2
   catalysed by: Gcl (needs or is activated by K+, ammonium chloride, a -SH Compound, Na+, Mg2+, thiamine diphosphate, FAD) (inhibited by p-hydroxymercuribenzoate, Hg2+, dithionite, Cu2+, ubiquinone-0)
2. H+ + tartronate semialdehyde + NADH <=> NAD+ + D-glycerate
   catalysed by: GlxR
3. ATP + D-glycerate => 2-phospho-D-glycerate + ADP + H+
   catalysed by: GckA; GarK; glycerate 2-kinase (needs or is activated by ammonium, K+); GlxK; glycerate 2-kinase
4. A + glycolate => A(H2) + glyoxylate
   catalysed by: glycolate dehydrogenase (GlcE, GlcF, GlcD) (inhibited by Hg2+, copper sulfate, p-chloromercuribenzoate, Zn2+, potassium cyanide); glycolate oxidase; AT5G06580 [cytoplasm]

Identifier: GLYCOLATEMET-PWY
